MNXR103514: RE1508

Reaction: alpha-D-mannose 1-phosphate (MNXM1106057) + ATP (MNXM3) = H(+) (MNXM1) + ADP (MNXM40333) + alpha-D-mannose 1,6-bisphosphate (MNXM737034)
Mass and charge balanced.

The same reaction in each source database:
- BiGG RE1508C (RE1508): ADP C10H12N5O10P2 + H+ + D-Mannose 1,6-bisphosphate = ATP C10H12N5O13P3 + D-Mannose 1-phosphate
